EC 3.10.1.1: N-sulfoglucosamine sulfohydrolase (BRENDA) (part 1 of 2)
Reaction: N-sulfo-D-glucosamine + H2O = D-glucosamine + sulfate
Class: Hydrolases > Acting on sulfur-nitrogen bonds > Acting on sulfur-nitrogen bonds (only sub-subclass identified to date)
Synonyms: 2-desoxy-2-sulphamido-D-glucose sulphamidase, 2-desoxy-D-glucoside-2-sulphamate sulphohydrolase, heparan N-sulfatase, heparan-N-sulphatase, heparin sulfamidase, N-sulfoglucosamine sulfohydrolase, N-sulphoglucosamine, SGSH, sulfamate sulfohydrolase, sulfamidase, sulfoglucosamine sulfamidase, sulphamate sulphohydrolase, sulphamidase, sulphohydrolase
MetaCyc pathways: heparan sulfate degradation; heparin degradation
KEGG pathways: Glycosaminoglycan degradation

Dietrich, C.P.; Silva, M.E.; Michelacci, Y.M. Sequential degradation of heparin in Flavobacterium heparinum. Purification and properties of five enzymes involved in heparin degradation (1973), J. Biol. Chem., 248, 6408-6415.
Organisms: Pedobacter heparinus
Localisation: cytoplasm
pH stability: 5-7.4 (stable between)

Dietrich, C.P. Enzymic degradation of heparin. A sulphamidase and a sulphoesterase from Flavobacterium heparinum (1969), Biochem. J., 111, 91-95.
Organisms: Pedobacter heparinus
Natural substrates and products: heparin + H2O -> ? + sulfate (degradation products of)
Substrates and products: glucosamine 2,6-disulfate + H2O => D-glucosamine 6-sulfate + sulfate; N-sulfo-D-glucosamine + H2O => D-glucosamine + sulfate
Metals and ions: Mg2+ (activation by 1 mM)
KM: 0.13 mM for Glucosamine 2,6-disulfate
Localisation: cytoplasm
pH optimum: 7
pH range: 6-8
Temperature optimum: 25 °C
Thermal stability: 45 °C (almost no activity)

Kresse, H. Mucopolysaccharidosis III A (sanfilipo A disease): deficiency of a heparin sulfamidase in skin fibroblasts and leucocytes (1973), Biochem. Biophys. Res. Commun., 54, 1111-1118.
Organisms: Homo sapiens, Mammalia
Natural substrates and products: heparan sulfate + H2O -> ? + sulfate [Mammalia, Homo sapiens]
Substrates and products: heparan sulfate + H2O => ? + sulfate [Homo sapiens]
Source tissue: fibroblast [Homo sapiens]; leukocyte [Homo sapiens]
pH optimum: 5 [Homo sapiens]

Friedman, Y.; Arsenis, C. Studies on the heparin sulphamidase activity from rat spleen. Intracellular distribution and characterization of the enzyme (1974), Biochem. J., 139, 699-708.
Organisms: Mammalia, Rattus norvegicus
Natural substrates and products: heparin + H2O -> ? + sulfate [Rattus norvegicus]
Substrates and products: heparin + H2O => ? + sulfate [Rattus norvegicus]
Inhibitors (-): overview [Mammalia, Rattus norvegicus]; nitrocatechol sulfate [Rattus norvegicus]; p-Nitrophenyl sulfate [Rattus norvegicus]
KM: 0.009 mM for heparin [Rattus norvegicus]
Localisation: lysosome [Rattus norvegicus]
Source tissue: spleen [Rattus norvegicus]
Molecular weight: 120000 Da (ultracentrifugation, spleen) [Rattus norvegicus]
pH optimum: 5 [Rattus norvegicus]
pH range: 4.5-6 [Mammalia, Rattus norvegicus]
Temperature optimum: 37 °C [Rattus norvegicus]
Temperature range: 25-70 °C [Rattus norvegicus]
pH stability: 5-7.4 (stable between) [Rattus norvegicus]
Thermal stability: stable at [Rattus norvegicus]
Purification: partial purification [Rattus norvegicus]

Paschke, E.; Kresse, H. Multiple forms of 2-deoxy-D-glucoside-2-sulphamate sulphohydrolase from human placenta (1978), Biochem. J., 181, 677-684.
Organisms: Homo sapiens, Mammalia
Protein: enzyme does not act on sulfoglucosamine [Mammalia]
Natural substrates and products: heparan sulfate + H2O -> ? + sulfate [Mammalia, Homo sapiens]
Substrates and products: heparin + H2O => ? + sulfate [Homo sapiens]
KM: 0.01 mM for heparin [Homo sapiens]; 0.032 mM for heparan sulfate (isoenzyme) [Homo sapiens]; 0.22 mM for heparan sulfate (isoenzyme) [Homo sapiens]
Source tissue: placenta [Homo sapiens]
Post-translational modification: glycoprotein [Mammalia, Homo sapiens]
Molecular weight: 110000 Da (gel filtration, placenta) [Homo sapiens]
pH optimum: 4.4 (on heparin sulfate) [Homo sapiens]; 4.6 [Homo sapiens]; 4.9 (on heparin) [Homo sapiens]

Mahuran, D.; Clements, P.; Hopwood, J.J. A rapid four column purification of 2-deoxy-D-glucoside-2-sulphamate sulphohydrolase from human liver (1983), Biochim. Biophys. Acta, 757, 359-365.
Organisms: Homo sapiens, Mammalia
Natural substrates and products: heparan sulfate + H2O -> ? + sulfate [Mammalia, Homo sapiens]
Substrates and products: O-(alpha-2-sulfamino-2-deoxy-D-glucopyranosyl)-(1-3)-L-idonic acid -> O-(alpha-2-amino-2-deoxy-D-glucopyranosyl)-(1-3)-L-idonic acid + sulfate [Homo sapiens]
Source tissue: liver [Homo sapiens]
Molecular weight: 190000 Da (gel filtration) [Homo sapiens]
pH optimum: 5 [Homo sapiens]

Freeman, C.; Hopwood, J.J. Human liver sulphamate sulphohydrolase. Determination of native protein and subunit Mr values and influence of substrate aglycone structure on catalytic properties (1986), Biochem. J., 234, 83-92.
Organisms: Homo sapiens, Mammalia
Natural substrates and products: heparan sulfate + H2O -> ? + sulfate [Mammalia, Homo sapiens]; heparin + H2O -> ? + sulfate [Homo sapiens]
Substrates and products: heparan sulfate + H2O => ? + sulfate [Homo sapiens]; heparin + H2O => ? + sulfate [Homo sapiens]; overview: effect of aglycone structure [Homo sapiens]
Inhibitors (-): Cu2+ (1 mM decreases activity to 12% of control activity) [Homo sapiens]; SO42- [Homo sapiens]
Source tissue: kidney [Homo sapiens]; liver [Homo sapiens]; placenta [Homo sapiens]
Subunits: dimer (2 * 56000, SDS-PAGE) [Homo sapiens]
Molecular weight: 56000 Da (SDS-PAGE, reducing and non reducing) [Homo sapiens]; 100000 Da (gel filtration, fractogel TSK) [Homo sapiens]; 122000 Da (gel filtration, Sephacryl S-300) [Homo sapiens]
pH optimum: 5 [Homo sapiens]
Storage: 4, sodium acetate, pH 5.0, 30% glycerol, 25 mM NaCl, 0.1 mM DTT, 0.3 mg/ml BSA, 3 month [Homo sapiens]
Purification: apparent homogeneity [Homo sapiens]

Bruce, J.S.; McLean, M.W.; Long, W.F.; Williamson, F.B. Flavobacterium heparinum sulphamidase for D-glucosamine sulphamate. Purification and characterisation (1987), Eur. J. Biochem., 165, 633-638.
Organisms: Pedobacter heparinus
Substrates and products: 2-deoxy-2-sulfamido-D-glucose + H2O => 2-deoxy-2-amino-D-glucose + sulfate; glucosamine 2,6-disulfate + H2O -> D-glucosamine 6-sulfate + sulfate (no activity with purified enzyme)
Metals and ions: Ca2+ (1 mM essential for activity)
Inhibitors (-): PO43- (5 mM decreases activity to 71%); SO42- (5 mM decreases activity to 72%)
KM: 0.0083 mM for 2-deoxy-2-sulfamido-D-glucose (purified enzyme)
Localisation: cytoplasm
Molecular weight: 81500 Da (SDS-PAGE)
pH optimum: 7

Bielicki, J.; Hopwood, J.J.; Melville, E.L.; Anson, D.S. Recombinant human sulphamidase: expression, amplification, purification and characterization (1998), Biochem. J., 329, 145-150.
Organisms: Homo sapiens
Natural substrates and products: heparan sulfate + H2O -> ? + sulfate
Substrates and products: heparan sulfate + H2O => ? + sulfate; tetrasaccharides + H2O -> ?
KM: 0.0107 mM for tetrasaccharides (substrates deriving from heparan sulfate, unamplified recombinant enzyme); 0.01225 mM for tetrasaccharides (substrates deriving from heparan sulfate, gene-amplified recombinant enzyme)
Subunits: dimer (2 * 62000, SDS-PAGE)
Molecular weight: 54680 Da (calculation from cDNA sequence); 57000 Da (SDS-PAGE, mature enzyme); 62000 Da (2 * 62000, SDS-PAGE); 63000 Da (SDS-PAGE, precursor of recombinant enzyme); 115000 Da (gel filtration, Superose 12)
pH optimum: 5.2 (recombinant enzyme)
Cloning: expression in Chinese hamster ovary cells
Purification: purification of recombinant enzyme
Application: medicine (enzyme-replacement or gene-replacement therapy)

Perkins, K.J; Byers, S.; Yogalingam, G; Weber, B.; Hopwood, J.J. Expression and characterization of wild typ and mutant recombinant human sulfamidase. Implications for sanfilippo (mucopolysaccharidosis IIIA) syndrome (1999), J. Biol. Chem., 274, 37193-37199.
Organisms: Homo sapiens
Localisation: lysosome
Post-translational modification: glycoprotein

Anson, D.S.; Bielicki, J. Sulphamidase (1999), Int. J. Biochem. Cell Biol., 31, 363-367.
Organisms: Homo sapiens
Natural substrates and products: heparan sulfate + H2O -> ? + sulfate (degradation of heparan sulfate); heparin + H2O -> ? + sulfate
Post-translational modification: glycoprotein
Application: medicine (enzyme-replacement or gene-replacement therapy)

Gabrielli, O.; Coppa, G.V.; Bruni, S.; Villani, G.R.; Pontarelli, G.; di Natale, P. An adult Sanfilippo type A patient with homozygous mutation R206P in the sulfamidase gene (2005), Am. J. Med. Genet. A, 133, 85-89.
Organisms: Homo sapiens
Protein: an adult Sanfilippo type A patient with homozygous mutation R206P in the sulfamidase gene shows a mild clinical phenotype characterized essentially by a moderate nonevolving metal retardation, polymorphism R456H is also found
Variants: R206P (an adult Sanfilippo type A patient with homozygous mutation R206P in the sulfamidase gene shows a mild clinical phenotype characterized essentially by a moderate nonevolving metal retardation, polymorphism R456H is also found)

Muschol, N.; Storch, S.; Ballhausen, D.; Beesley, C.; Westermann, J.C.; Gal, A.; Ullrich, K.; Hopwood, J.J.; Winchester, B.; Braulke, T. Transport, enzymatic activity, and stability of mutant sulfamidase (SGSH) identified in patients with mucopolysaccharidosis type III A (2004), Hum. Mutat., 23, 559-566.
Organisms: Homo sapiens
Protein: SGSH (P51688)
Variants: G191R (mutation identified in children with mucopolysaccharidosis type IIIA in Germany. Recombinant mutant enzyme shows no activity); L163P (mutation identified in children with mucopolysaccharidosis type IIIA in Germany. Recombinant mutant enzyme shows no activity); R233X (mutation identified in children with mucopolysaccharidosis type IIIA in Germany. Recombinant mutant enzyme shows no activity); R433W (mutation identified in children with mucopolysaccharidosis type IIIA in Germany. Recombinant mutant enzyme shows no activity); R74C (mutation identified in children with mucopolysaccharidosis type IIIA in Germany. Recombinant mutant enzyme shows no activity); S106R (mutation identified in children with mucopolysaccharidosis type IIIA in Germany. Recombinant mutant enzyme shows 3.3% of wild-type activity); Y403del (mutation identified in children with mucopolysaccharidosis type IIIA in Germany. Recombinant mutant enzyme shows no activity)
Cloning: expression of wild-type and mutant enzymes in BHK or CHO cells

Savas, P.S.; Hemsley, K.M.; Hopwood, J.J. Intracerebral injection of sulfamidase delays neuropathology in murine MPS-IIIA (2004), Mol. Genet. Metab., 82, 273-285.
Organisms: Homo sapiens
Application: medicine (intracerebral injection of recombinant human sulfamidase delays neuropathology in murine MPS-IIIA. Treatment reduces vacuolation and gliosis and delays the onset of ubiquitin-positive neurodegenerative changes in widespread areas of mucopolysaccharidosis type IIA brain, assessed at 24 weeks of age)

Gliddon, B.L.; Yogalingam, G.; Hopwood, J.J. Purification and characterization of recombinant murine sulfamidase (2004), Mol. Genet. Metab., 83, 239-245.
Organisms: Mus musculus
Subunits: x * 62000-64000, SDS-PAGE
pI: 6.42 (calculated from sequence)
Cloning: isolation of a CHO-K1 cell line expressing levels of recombinant sulfamidase at levels up to 4 mg/l of culture medium
Purification: recombinant
Application: medicine (recombinant murine sulfamidase is able to correct the storage phenotype of mucopolysaccharidosis type IIIA fibroblasts after endocytosis via the mannose-6-phosphate receptor)

Montfort, M.; Garrido, E.; Hopwood, J.J.; Grinberg, D.; Chabas, A.; Vilageliu, L. Expression and functional characterization of human mutant sulfamidase in insect cells (2004), Mol. Genet. Metab., 83, 246-251.
Organisms: Homo sapiens
Cloning: heterologous expression, using a baculovirus system, of the cDNAs corresponding to eight out of 14 mutant alleles present in the patient group of 26 unrelated Spanish patients with mucopolysaccharidosis IIIA. Expression of the following alleles: p.S66W, p.R74H, p.Q85R, p.R206P, p.L386R, p.R433W, p.R433Q, and c.1079delC. Expression of wild-type and mutant sulfamidases in Sf9 insect cells
Names used: SGSH

King, B.; Savas, P.; Fuller, M.; Hopwood, J.; Hemsley, K. Validation of a heparan sulfate-derived disaccharide as a marker of accumulation in murine mucopolysaccharidosis type IIIA (2006), Mol. Genet. Metab., 87, 107-112.
Organisms: Mus musculus
Application: medicine (the relative quantification of hexosamine-N-sulfate[alpha-1,4]hexuronic acid should prove to be a useful indicator of the effectiveness of enzyme replacement therapy within the mucopolysaccharidosis type IIIA mouse central nervous system)

Gliddon, B.L.; Hopwood, J.J. Enzyme-replacement therapy from birth delays the development of behavior and learning problems in mucopolysaccharidosis type IIIA mice (2004), Pediatr. Res., 56, 65-72.
Organisms: Homo sapiens
Application: medicine (enzyme-replacement therapy from birth delays the development of behavior and learning problems in mucopolysaccharidosis type IIIA mice. Recombinant human sulfamidase administered to mucopolysaccharidosis type IIIA mice)

Hemsley, K.M.; Beard, H.; King, B.M.; Hopwood, J.J. Effect of high dose, repeated intra-CSF injection of sulphamidase on neuropathology in MPS IIIA mice (2008), Genes Brain Behav., 7, 740-753.
Organisms: Homo sapiens
Natural substrates and products: reduced activity of sulfamidase results in intracellular accumulation of heparan sulfate, with the brain the primary site of pathology, e.g. in mucopolysaccharidosis type IIIA, or Sanfilippo syndrome, an inherited neurodegenerative lysosomal storage disorder, progressive loss of learned skills, sleep disturbance and behavioural problems occur. A potential therapy method is the repeated injection of the enzyme into cerebrospinal fluid via cisterna magna leading to a reduction of the number of lysosomal storage inclusions in the brain with a significant decrease in the immunohistochemical staining of a lysosomal membrane marker, and to reduced numbers of activated isolectin-B4-positive microglia and GFAP-positive astrocytes in some brain regions, phenotype, mouse model, overview
Names used: SGSH; sulphamidase

Fraldi, A.; Hemsley, K.; Crawley, A.; Lombardi, A.; Lau, A.; Sutherland, L.; Auricchio, A.; Ballabio, A.; Hopwood, J.J. Functional correction of CNS lesions in an MPS-IIIA mouse model by intracerebral AAV-mediated delivery of sulfamidase and SUMF1 genes (2007), Hum. Mol. Genet., 16, 2693-2702.
Organisms: Mus musculus
Natural substrates and products: congenital deficiency of sulfamidase leads to mucopolysaccharidosis type IIIA or Sanfilippo syndrome, a lysosomal storage disorder, with consequent accumulation of partially degraded heparan sulfate in lysosomes and the central nervous system as the predominant site of tissue damage, overview
Activators (+): SUMF1 (i.e. sulfatase modifying factor 1, exhibits an enhancing effect on sulfatase activity when coexpressed with sulfatases, overview)
Localisation: lysosome
Source tissue: brain; neuronal cell (primary, cultured)
Variants: co-delivery of SUMF1 and SGSH, via an AAV2/5-CMV-SGSH-IRES-SUMF1 vector, results in a synergistic increase in SGSH activity, both in primary neural cells and in murine brain, in mucopolysaccharidosis type IIIA, effects on phenotype, overview
Cloning: expression of GFP-tagged enzyme in mouse brain via injection into brain of MPS-IIIA mice, expression anaylsis, co-expression with sulfatase modifying factor 1, overview
Application: pharmacology (early treatment of CNS lesions by adeno-associated virus-mediated intraventricular injection of both SGSH and SUMF1 genes may represent a feasible therapy for MPS-IIIA)
Names used: SGSH; sulfamidase

Meyer, A.; Kossow, K.; Gal, A.; Steglich, C.; Muehlhausen, C.; Ullrich, K.; Braulke, T.; Muschol, N. The mutation p.Ser298Pro in the sulphamidase gene (SGSH) is associated with a slowly progressive clinical phenotype in mucopolysaccharidosis type IIIA (Sanfilippo A syndrome) (2008), Hum. Mutat., 29, 770.
Organisms: Homo sapiens
Natural substrates and products: enzyme defiency leads to defective lysosomal degradation of the glycosaminoglycan heparan sulfate, mutations of the enzyme are responsible for mucopolysaccharidosis type IIIA, i.e. Sanfilippo A syndrome, onset and progression of the disease, overview
Variants: S298P (site-directed mutagenesis, the mutant shows a slowly progressive clinical phenotype in mucopolysaccharidosis type IIIA, phenotype, overview)
Cloning: DNA and amino acid sequence determination and anaylsis, genotyping of patients with mucopolysaccharidosis type IIIA, overview
Names used: SGSH

Hemsley, K.M.; King, B.; Hopwood, J.J. Injection of recombinant human sulfamidase into the CSF via the cerebellomedullary cistern in MPS IIIA mice (2007), Mol. Genet. Metab., 90, 313-328.
Organisms: Homo sapiens
Natural substrates and products: repeated human enzyme injection into murine cerebrospinal fluid via cisterna magna leads to a reduction of heparan sulfate-derived monosulfated disaccharide in the brain and spinal cord, reduced lysosomal vesicle formation in various cell types, reduced axonal spheroids, and improved behaviour of treated mice, mouse model, overview
Localisation: lysosome
Source tissue: brain
Application: medicine (the enzyme might be an immediately applicable method for in vivo to treatment of lysosomal disorders like mucopolysaccharidosis type IIIA and similar lysosomal diseases in the central nervous system)
Names used: SGSH; sulfamidase

Settembre, C.; Annunziata, I.; Spampanato, C.; Zarcone, D.; Cobellis, G.; Nusco, E.; Zito, E.; Tacchetti, C.; Cosma, M.P.; Ballabio, A. Systemic inflammation and neurodegeneration in a mouse model of multiple sulfatase deficiency (2007), Proc. Natl. Acad. Sci. USA, 104, 4506-4511.
Organisms: Mus musculus
Localisation: lysosome
Source tissue: brain; brain cortex; cerebellum; macrophage (highly vacuolated); microglia
Variants: construction of a mouse line carrying a null mutation in the Sumf1 gene, sulfatase activities are completely absent in Sumf1-/- mice, which display frequent early mortality, congenital growth retardation, skeletal abnormalities, and neurological defects, tissues show progressive cell vacuolization, significant lysosomal storage of glycosaminoglycans and a generalized inflammatory process characterized by a massive presence of highly vacuolated macrophages, phenotype, overview

Sutherland, L.M.; Hemsley, K.M.; Hopwood, J.J. Primary culture of neural cells isolated from the cerebellum of newborn and adult mucopolysaccharidosis type IIIA mice (2008), Cell. Mol. Neurobiol., 28, 949-959.
Organisms: Mus musculus
Substrates and products: heparan sulfate + H2O -> ? + sulfate
Source tissue: brain (newborn and adult mucopolysaccharidosis type IIIA brain cells have approximately 5.7% of the sulfamidase activity present in primary neural cells cultured from unaffected newborn and adult mice)
Names used: heparan N-sulfatase; SGSH; sulfamidase

Roberts, A.L.; Howarth, G.S.; Liaw, W.C.; Moretta, S.; Kritas, S.; Lymn, K.A.; Yazbeck, R.; Tran, C.; Fletcher, J.M.; Butler, R.N.; Byers, S. Gastrointestinal pathology in a mouse model of mucopolysaccharidosis type IIIA (2009), J. Cell. Physiol., 219, 259-264.
Organisms: Mus musculus
Application: medicine (mucopolysaccharidosis type IIIA is caused by a deficiency in sulphamidase)
Names used: heparan-N-sulphatase; SGSH; sulphamidase

McIntyre, C.; Derrick Roberts, A.L.; Ranieri, E.; Clements, P.R.; Byers, S.; Anson, D.S. Lentiviral-mediated gene therapy for murine mucopolysaccharidosis type IIIA (2008), Mol. Genet. Metab., 93, 411-418.
Organisms: Mus musculus
Source tissue: sulphamidase activity is undetectable in liver, kidney, brain, and spleen from untreated mucopolysaccharidosis type IIIA mice, whereas levels of sulphamidase activity in the liver, kidney, and spleen of mucopolysaccharidosis type IIIA mice treated with the sulphamidase vector averaged 68%, 5%, and 186% of normal activity, respectively
Names used: heparan-N-sulphatase; N-sulphoglucosamine; sulphamidase; sulphohydrolase

Urayama, A.; Grubb, J.H.; Sly, W.S.; Banks, W.A. Mannose 6-phosphate receptor-mediated transport of sulfamidase across the blood-brain barrier in the newborn mouse (2008), Mol. Ther., 16, 1261-1266.
Organisms: Homo sapiens, Mus musculus
Protein: SGSH (P51688) [Homo sapiens]
Substrates and products: heparan sulfate + H2O -> ? + sulfate [Homo sapiens]
Source tissue: brain [Mus musculus]; kidney [Mus musculus]; liver [Mus musculus]; lung [Mus musculus]; serum [Mus musculus]; spleen [Mus musculus]
Cloning: expressed in CHO-K1 cells [Homo sapiens]
Purification: SP-Sepharose column chromatography and Sephacryl S-300 gel filtration [Homo sapiens]
Names used: N-sulfoglucosamine sulfohydrolase [Mus musculus, Homo sapiens]; SGSH [Mus musculus, Homo sapiens]; sulfamidase [Mus musculus, Homo sapiens]

Muschol, N.; Pohl, S.; Meyer, A.; Gal, A.; Ullrich, K.; Braulke, T. Residual activity and proteasomal degradation of p.Ser298Pro sulfamidase identified in patients with a mild clinical phenotype of Sanfilippo A syndrome (2011), Am. J. Med. Genet. A, 155A, 1634-1639.
Organisms: Homo sapiens
Protein: gene SGSH
Function: malfunction (mutation S298P leads to 97.7% reduced enzyme activity and proteasomal degradation of the mutant enzyme causing the mild clinical phenotype of Sanfilippo A syndrome or Mucopolysaccharidosis type IIIA, a fatal inherited lysosomal storage disease accompanied by progressive neurologic degeneration, overview. PPatients are objects for early sulfamidase replacement therapy or treatment with selective pharmacological chaperones. Treatments with several pharmacological chaperones, such as nojirimycin, deoxygalactonojirimycin, deoxymannojirimycin, N-butyldeoxynojirimycin, phenylbutyric acid, at various concentrations do not increase the sulfamidase activity in S298P mutant expressing cells)
Localisation: lysosome
Variants: S298P (naturally occuring mutation involved in the Sanfilippo A syndrome, mutations Arg61SfsX69, Ser66Trp, Arg74Cys, Arg245His, Gly251Ala, Tyr403del, c.949รพ1G>C, are accompanying it on the other allele)
Subunits: x * 56000, mature recombinant enzyme, SDS-PAGE, x * 63000, unprocessed recombinant enzyme, SDS-PAGE
Molecular weight: 56000 Da (x * 56000, mature recombinant enzyme, SDS-PAGE, x * 63000, unprocessed recombinant enzyme, SDS-PAGE); 63000 Da (x * 56000, mature recombinant enzyme, SDS-PAGE, x * 63000, unprocessed recombinant enzyme, SDS-PAGE)
Cloning: gene SGSH, DNA and amino acid sequence determination and analysis, expression of mutant S298P sulfamidase in BHK cells, rapid degradation is responsible for the low steady state level of the mutant protein. Only small amounts of the S298P sulfamidase are transported to the lysosomes after processing and secretion, most of the mutant sulfamidase exits the endoplasmic reticulum for proteasomal degradation
Names used: sulfamidase

Sidhu, N.S.; Schreiber, K.; Proepper, K.; Becker, S.; Uson, I.; Sheldrick, G.M.; Gaertner, J.; Kraetzner, R.; Steinfeld, R. Structure of sulfamidase provides insight into the molecular pathology of mucopolysaccharidosis IIIA (2014), Acta Crystallogr. Sect. D, 70, 1321-1335.
Organisms: Homo sapiens
Protein: SGSH (P51688)
Reaction and mechanism: N-sulfo-D-glucosamine + H2O = D-glucosamine + sulfate (catalytic reaction mechanism: the active-site formylglycine (FGly70), which is intrinsically reactive, undergoes hydration to form the resting state of the enzyme with a gem-diol group (step 1). Coordination of one of the hydroxyl groups of the gem-diol to a Ca2+ ion facilitates the development of a negative charge on the O atom as its proton is lost to a base. The negatively charged O atom nucleophilically attacks the sulfur centre of the N-linked sulfate group on the glucosamine substrate (step 2), resulting in a covalently bound enzyme-substrate complex with a pentavalent sulfur transition state. An acid (possibly His181) facilitates the cleavage of the S-N bond by protonating the bridging N atom to form an amine leaving group on the N-desulfated substrate, which diffuses away, leaving an O-sulfated enzyme (step 3). Finally, in a step that underlines the importance of the formylglycine residue, another base (His125) deprotonates the second hydroxyl group, resulting in a negatively charged O atom (step 4) that forms a double bond with the C atom as the C-O bond between it and the bridging O atom of the sulfate group breaks, eliminating the sulfate ion and regenerating the formylglycine residue (step 5))
Substrates and products: 4-methylumbelliferyl-alpha-D-N-sulfoglucosaminide + H2O -> 4-methylumbelliferyl alpha-D-glucosaminide + sulfate; the enzymatic activity of the enzyme is measured in a two-step reaction: 4-methylumbelliferyl-alpha-D-N-sulfoglucosaminide is desulfated by the enzyme to become a substrate for alpha-glucosidase, which converts 4-methylumbelliferyl-alpha-D-N-sulfoglucosamine to methylumbelliferone, which is a fluorescent compound
Inhibitors (-): phosphate; sulfate
IC50: 1 mM for phosphate (pH 6.7, 37°C, recombinant enzyme); 5 mM for sulfate (pH 6.7, 37°C, recombinant enzyme)
Function: evolution (despite the low sequence identity between the unique N-sulfatase and the group of O-sulfatases, they share a similar overall fold and active-site architecture, including a catalytic formylglycine, a divalent metal-binding site and a sulfate-binding site. A highly conserved lysine in O-sulfatases is replaced in the N-sulfoglucosamine sulfohydrolase by an arginine (Arg282) that is positioned to bind the N-linked sulfate substrate); malfunction (mucopolysaccharidoses are a group of recessively inherited lysosomal storage disorders caused by a deficiency of enzymes involved in the metabolic breakdown of glycosaminoglycans. Mucopolysaccharidosis type IIIA (Sanfilippo A syndrome), a fatal childhood-onset neurodegenerative disease with mild facial, visceral and skeletal abnormalities, is caused by an inherited deficiency of the enzyme N-sulfoglucosamine sulfohydrolase, more than 100 mutations in the SGSH gene are found to reduce or eliminate its enzymatic activity. The Sanfilippo syndrome signs of neurodegeneration are the initial symptoms and comprise of hyperactivity, developmental stagnation and psychomotor regression); the enzyme shows low structural flexibility. The consensus active site lies in domain 1 in a narrow pocket at the bottom of a surface cleft and close to the end of the first beta-strand, active site structure, overview. Proposed interactions between the terminal N-sulfoglucosamine residue of the substrate with the enzyme in the active site
Post-translational modification: glycoprotein (Asn41, Asn151, Asn264 and Asn413 are four of the five N-glycosylation sites)
Subunits: homodimer (recombinant enzyme, crystal structure analysis. Two SGSH monomers associate noncovalently to form a butterfly-shaped homodimer burying approximately 10.3% of the accessible surface area of each subunit); the monomeric enzyme subunit comprises of two domains, each centred on a beta-sheet: a large N-terminal domain (domain 1) and a smaller C-terminal domain (domain 2), as is typical for the sulfatase fold. There are 14 beta-strands, 13 alpha-helices and six 310-helices (T1-T6) in total
pH optimum: 6.7 (assay at)
Temperature optimum: 37 °C (assay at)
Crystal structure: purified recombinant C-terminally His6-tagged, glycosylated full-length enzyme, small unit and large unit crystal forms, X-ray diffraction structure determination and analysis at 2.0-2.4 A resolution, molecular replacement. The enzyme appears to exist as a homodimer in both crystal forms
Cloning: recombinant expression of C-terminally His6-tagged full-length enzyme in HEK-293 cells
Purification: recombinant C-terminally His6-tagged full-length enzyme from HEK-293 cells by nickel affinity croomatography
Application: drug development (the enzyme is a target for the development of structure-based drug design for the devastating neurodegenerative disorder mucopolysaccharidosis type IIIA or Sanfilippo A syndrome)
Names used: SGSH; sulfamate sulfohydrolase; sulfamidase

Whyte, L.; Hopwood, J.; Hemsley, K.; Lau, A. Variables influencing fluorimetric N-sulfoglucosamine sulfohydrolase (SGSH) activity measurement in brain homogenates (2015), Mol. Genet. Metab. Rep., 5, 60-62.
Organisms: Homo sapiens, Mus musculus, Mus musculus C57BL/6
Substrates and products: 4-methylumbelliferyl-alpha-D-N-sulfoglucosaminide + H2O -> 4-methylumbelliferyl alpha-D-glucosaminide + sulfate [Mus musculus, Mus musculus C57BL/6]; the enzymatic activity of the enzyme is measured in a two-step reaction: 4-methylumbelliferyl-alpha-D-N-sulfoglucosaminide is desulfated by the enzyme to become a substrate for alpha-glucosidase from Bacillus stearothermophilus, which converts 4-methylumbelliferyl-alpha-D-N-sulfoglucosamine to methylumbelliferone, which is a fluorescent compound. Method evaluation [Mus musculus, Mus musculus C57BL/6]
Function: malfunction (deficient N-sulfoglucosamine sulfohydrolase enzyme activity causes mucopolysaccharidosis (MPS) type IIIA) [Mus musculus, Homo sapiens]
Source tissue: brain [Mus musculus, Homo sapiens]
pH optimum: 6.7 (assay at) [Mus musculus]
Temperature optimum: 37 °C (assay at) [Mus musculus]
Application: diagnostics (a fluorimetric SGSH activity assay is commonly used to examine cells of mucopolysaccharidosis type IIIA patients for N-sulfoglucosamine sulfohydrolase activity, modification of the method for brain homogenates and definition of the parameters for assay linearity, overview) [Homo sapiens]
Names used: SGSH [Mus musculus, Homo sapiens]

Maccari, F.; Sorrentino, N.C.; Mantovani, V.; Galeotti, F.; Fraldi, A.; Volpi, N. Glycosaminoglycan levels and structure in a mucopolysaccharidosis IIIA mice and the effect of a highly secreted sulfamidase engineered to cross the blood-brain barrier (2017), Metab. Brain Dis., 32, 203-210 .
Organisms: Homo sapiens
Protein: SGSH (P51688)
Natural substrates and products: heparan sulfate + H2O -> ?
Function: malfunction (mucopolysaccharidosis type IIIA (MPS IIIA, Sanfilippo A) is a neurodegenerative lysosomal storage disorder caused by the deficiency of sulphamidase enzyme (SGSH) leading to accumulation of heparan sulfate)
Application: medicine (mucopolysaccharidosis type IIIA (MPS IIIA, Sanfilippo A) is a neurodegenerative lysosomal storage disorder caused by the deficiency of sulphamidase enzyme (SGSH) leading to accumulation of heparan sulfate. Primary stored heparan sulfate and other glycosaminoglycans possibly accumulated through a secondary storage in brain, liver, kidney and lung of MPS IIIA mouse model is quantitatively and structurally characterized. The analysis is also performed in MPS IIIA mice upon the intravenous treatment with an engineered human sulphamidase (chimeric hSGSH) capable to increase its secretion from the liver and to cross the bloodbrain barrier. MPS IIIA animals show a huge accumulation of heparan sulfate, from about 15 up to about 24times higher than wild type and also of hyaluronic acid (from 2.5 up to about 5.0times more) and chondroitin sulfate/dermatan sulfate (from about 2 up to about 5times more) in all studied organs. A significant increase in the overall heparan sulfate charge density is observed and in particular of 2-O-sulfation in MPS IIIA mice organs. 8 months after a systemic treatment with an engineered SGSH, the enzyme is highly efficient in the reduction of all accumulated glycosaminoglycans in liver, brain and lung up to values of wild type mice. Even if reduced, glycosaminoglycans levels still remain significantly elevated in kidney. The data obtained by analysis of glycosaminoglycans in the different organs of affected and treated animals with chimeric human sulphamidase enzyme may have implications for the evaluation of an effective therapeutic option of MPS IIIA and for the reduction of related neuropathology)
Names used: SGSH